Text mining of the figure suggests these Homo sapiens genes: IRS1, TG, MTOR, EIF4E, ELF2

Caption: Modulation of muscle protein synthesis and degradation signaling by omega 3 fatty acids (FA). Several factors, such as insulin, amino acids, hormones, cytokines and growth factors can induce the activation by phosphorylation of PI3K/Akt and MAPK pathways. This leads to the activation of mTOR, which regulates glucose and lipid metabolism, activates protein synthesis and inhibits protein breakdown. Mitochondrial function is also a regulator of muscle protein synthesis by providing ATP. Muscle lipotoxicity is characterized by the accumulation of ceramides and diacylglycerols (DG) in muscles, inducing the dysregulation of protein synthesis through the inhibition of the PI3K/Akt pathway and mitochondria activity. If chronically induced, these events can lead to a decrease in skeletal muscle mass. Supplementation with omega 3 FA reduces lipotoxicity-induced muscle metabolism disorders. This effect is mediated by the increased mTOR activation by PI3K/Akt and MAPK pathways and the reduction of ceramides and DG content in muscle. Thus, supplementation with omega 3 FA could improve muscle protein turnover and counteract the loss of skeletal muscle related to lipotoxicity. No data are currently available about the effect of omega 3 FA on mitochondria metabolism during RA. CPT1: Carnitine-palmitoyl transferase 1; DG: Diacylglycerols; eIF: eukaryotic translation Initiation Factor; ERK1/2: Extracellular signal-Regulated Kinases 1/2; FoxO: Forkhead box O; IGFR: Insulin dependent Growth Factor-1 receptor; IR: Insulin receptor; IRS1: Insulin receptor substrate 1; Mafbx: Muscle atrophy F box protein; MurF1: Muscle RING Finger 1; n-3 PUFA: n-3 PolyUnsaturated Fatty Acids; PI3K: PhosphatidylInositol3-Kinase; p70S6K: p70 S6 kinase; Ser: serine residue; S6: S6 ribosomal protein; Thr: Threonine residue; 4E-BP1: 4E-Binding Protein 1.
Paper: Could Omega 3 Fatty Acids Preserve Muscle Health in Rheumatoid Arthritis?. Kassandra Lanchais, et al. Nutrients. 2020 Jan;12(1):223. PMC7019846, F2
Pathway figure: Muscle protein synthesis and degradation signaling by omega 3 fatty acids (FA)
